Olfr1289 (MGI:MGI:3031123)
GO-CAM causal activity model. Organism: Mus musculus.

Annotated activities:
- Or4f4b acts causally upstream of or within G protein-coupled receptor signaling pathway [sequence alignment: PMID 14611657]
- Or4f4b acts causally upstream of or within sensory perception of smell [sequence alignment: PMID 14611657]
- Or4f4b has olfactory receptor activity [sequence alignment: PMID 14611657]
Other statements:
- Or4f4b (located in membrane) [sequence alignment: PMID 14611657]